thymine degradation

Organisms with evidence: Acidovorax facilis, Arabidopsis thaliana col, Brevibacillus agri, Burkholderia cepacia, Escherichia coli B, Lachancea kluyveri, Limonium latifolium, Pseudomonas aeruginosa, Pseudomonas putida, Pseudomonas stutzeri, Ralstonia pickettii, Rattus norvegicus, Salmonella enterica enterica serovar Typhimurium, Triticum aestivum, Zea mays
Source: MetaCyc

Reaction steps:
1. thymine + NADPH + H+ <=> 5,6-dihydrothymine + NADP+ (EC 1.3.1.2; RXN-11209)
   enzyme: dihydrothymine dehydrogenase [Homo sapiens], encoded by DPYD (Q12882); located in cytoplasm
   enzyme: dihydrothymine dehydrogenase [Brevibacillus agri], encoded by pydA (Q846U6)
   enzyme: dihydrothymine dehydrogenase [Rattus norvegicus], encoded by Dpyd (O89000); cofactors: a [4Fe-4S] iron-sulfur cluster, FAD
2. 5,6-dihydrothymine + H2O <=> 3-(carbamoylamino)-2-methylpropanoate + H+ (EC 3.5.2.2; RXN-11211)
   enzyme: dihydrothymine hydrolase [Brevibacillus agri], encoded by pydB (Q846U5)
   enzyme: dihydrothyminidase [Homo sapiens], encoded by DPYS (Q14117)
   enzyme: dihydrothymine amidohydrolase [Rattus norvegicus], encoded by Dpys (Q63150); cofactors: Zn2+
3. 3-(carbamoylamino)-2-methylpropanoate + H2O + 2 H+ => (R)-3-amino-2-methylpropanoate + ammonium + CO2 (EC 3.5.1.6; RXN-11210)
   enzyme: 3-ureido-isobutyrate amidohydrolase [Rattus norvegicus], encoded by Upb1 (Q03248)
   enzyme: 3-amino-isobutyrate synthase [Brevibacillus agri], encoded by pydC (Q846U4)
   enzyme: β-ureidopropionase [Homo sapiens], encoded by UPB1 (Q9UBR1)

Genes (9): DPYD, pydA, Dpyd, pydB, DPYS, Dpys, Upb1, pydC, UPB1

Identifier: PWY-6430
Synonyms: uracil degradation (reductive)
Pathway class: Pyrimidine Nucleobase Degradation
Linked pathways: thymine -> pyrimidine deoxyribonucleosides degradation
Expected taxonomic range: Lachancea; Bacteria; Viridiplantae; Mammalia
References: PMID 13416173, 13416174, 16655478, 12981074, 13428755, 10656811, 12981104, 12670488, 1903745, 4986615, 14955523, 16540542, 3553866, 4841987, 16656066, 6945923, 11759049, 3926948, 7710277

Summary:
General Background

Pyrimidine nucleotides can be catabolized through three different pathways. The best characterized is the reductive pathway (this pathway and uracil degradation I (reductive)) in which the pyrimidine nucleotides are reduced to a β amino acid, CO2 and ammonia. The pathway is found in mammals, plants, some fungi and microorganisms [PMID 13428755, 13416173, 16655478, 16656066, 10656811]. The oxidative pathway (see uracil degradation II (oxidative)) is only found in a few bacterial species and has not been characterized nearly as well. In it uracil is converted to urea and malonate via barbiturate [PMID 12981104, 14955523]. A third pathway, known as the Rut pathway, was discovered much later in Escherichia coli and other bacteria (see uracil degradation III) [PMID 16540542]. That pathway starts with opening of the pyrimidine ring, and forms 3-hydroxypropanoate from uracil, with concomitant production of CO2 and ammonia.

About This Pathway

Some bacterial species are known to catabolize pyrimidines via a reductive pathway leading to the production of β-amino acids. The reductive pathway has been observed in various microorganisms including Clostridium uracilicum [PMID 13416173, 13416174], Acidovorax facilis [PMID 4986615], Escherichia coli B [PMID 3553866], Pseudomonas aeruginosa [PMID 1903745], Ralstonia pickettii [PMID 7710277], Pseudomonas stutzeri [Xu92], Pseudomonas putida [PMID 11759049], Burkholderia cepacia [West97], Salmonella enterica enterica serovar Typhimurium [PMID 3926948] and Brevibacillus agri [PMID 12670488].

The reductive pathway of thymine is essentially the same in mammalian tissues [PMID 12981074, 13428755]. The product of the pathway, (R)-3-amino-2-methylpropanoate, is is a non-protein amino acid [PMID 4841987]. The stereoisomer of this compound, (S)-3-amino-2-methylpropanoate, is produced via the degradation of L-valine (see L-valine degradation I). While the (S) isomer is reabsorbed into the plasma, the (R) isomer is eliminated in urine [PMID 4841987, 6945923].

The pathway proceeds in three sequential enzymatic steps. The first enzyme is (NADP)-dependent dihydropyrimidine dehydrogenase (EC 1.3.1.2), which catalyzes the reversible reduction of both uracil and thymine to 5,6-dihydrouracil and 5,6-dihydrothymine, respectively. The second enzyme, dihydropyrimidinase (EC 3.5.2.2) performs reversible hydrolytic ring-opening of 5,6-dihydrouracil and 5,6-dihydrothymine to 3-ureidopropanoate and (R)-3-ureido-isobutanoate, respectively. Finally, 3-amino-isobutyrate synthase / β-alanine synthase (EC 3.5.1.6) catalyzes the irreversible hydrolysis of 3-ureidopropanoate and (R)-3-ureido-isobutanoate to β-alanine and 3-amino-2-methylpropanoate, respectively, in a reaction that produces ammonium and carbon dioxide.
